Organism: Homo sapiens
Source: UniProt family, subfamily

Members (3):
SLC8A1, SLC8A2, SLC8A3

Category: SLC8